guanine and guanosine salvage

2 reactions in ModelSEED biochemistry, ordered through shared intermediates.

1. GMP:diphosphate 5-phospho-alpha-D-ribosyltransferase (rxn00915): PPi + GMP <=> PRPP + Guanine. EC 2.4.2.22, 2.4.2.7, 2.4.2.8; dG'0 7.1 +/- 0.0 kcal/mol (openTECR)
2. guanosine:phosphate alpha-D-ribosyltransferase (rxn01548): Phosphate + Guanosine <=> Guanine + Ribose 1-phosphate. EC 2.4.2.1, 2.4.2.15; dG'0 2.7 +/- 0.3 kcal/mol (openTECR)

Classes: Guanine and Guanosine Salvage; Purine Nucleotide Salvage; Purine Nucleotide Biosynthesis; Nucleoside and Nucleotide Biosynthesis

Contained in: superpathway of guanine and guanosine salvage; superpathway of purine nucleotide salvage